Data on one enzyme class from the literature (BRENDA) (part 1 of 13)

Enzyme: EC 1.4.1.2: glutamate dehydrogenase.
Synonyms: CCNA_00086, CsGDH, dehydrogenase, glutamate, GDH, GDH isoenzyme 1, GDH, NAD-dependent, gdh-1, gdh-2, GDH1, GDH2, GDH3, GdhA, GDHB, GDHI, GdhZ, Glu dehydrogenase, GluD, GLUD1, GLUD2, GluDH, glutamate dehydrogenase, glutamate dehydrogenase (NAD), glutamate dehydrogenase alpha subunit, glutamate dehydrogenase beta subunit, glutamate oxidoreductase, glutamic acid dehydrogenase, glutamic dehydrogenase, hGDH1, hGDH2-nerve-specific GDH, house-keeping GDH, L-glutamate dehydrogenase, L-glutamic acid dehydrogenase, More, NAD(+)-dependent glutamate dehydrogenase, NAD(H)-dependent glutamate dehydrogenase, NAD+-dependant glutamate dehydrogenase, NAD+-dependent GDH, NAD+-dependent GDHX, NAD+-dependent GluDH, NAD+-dependent glutamate dehydrogenase, NAD+-GDH, NAD+-glutamate dehydrogenase, NAD+-specific GDH, NAD+-specific glutamate dehydrogenase, NAD-dependent glutamate dehydrogenase, NAD-dependent glutamic dehydrogenase, NAD-dependent L-glutamate dehydrogenase, NAD-GDH, NAD-glutamate dehydrogenase, NAD-linked glutamate dehydrogenase, NAD-linked glutamic dehydrogenase, NAD-specific glutamate dehydrogenase, NAD-specific glutamic dehydrogenase, NAD:glutamate oxidoreductase, NADH-dependent GDH, NADH-dependent glutamate dehydrogenase, NADH-GDH, NADH-glutamate dehydrogenase, NADH-linked glutamate dehydrogenase, OsGDH1, OsGDH2, OsGDH3, Pcal_1031, RocG, sco2999, Surface-associated protein PGAG1, t-GDH
BRENDA pathways: alanine metabolism; glutamate and glutamine metabolism
KEGG pathways: Alanine, aspartate and glutamate metabolism; Biosynthesis of secondary metabolites; Microbial metabolism in diverse environments; Nitrogen metabolism; Taurine and hypotaurine metabolism; Valine, leucine and isoleucine biosynthesis; Valine, leucine and isoleucine degradation
MetaCyc pathways: 4-aminobutanoate degradation V; GABA shunt I; L-alanine degradation II (to D-lactate); L-glutamate biosynthesis I; L-glutamate biosynthesis II; L-glutamate biosynthesis III; L-glutamate degradation I; L-glutamate degradation V (via hydroxyglutarate); L-glutamate degradation X; L-glutamate degradation XI (reductive Stickland reaction); L-ornithine biosynthesis II; ammonia assimilation cycle III; ethene biosynthesis IV (engineered); methylaspartate cycle
Protein:
- Geobacillus stearothermophilus, Kluyveromyces marxianus, Achlya sp. (in: Oomycetes), Apodachlya sp., Blastocladiella emersonii, Globisporangium debaryanum, Micrococcus aerogenes, Neurospora crassa, Peptoniphilus asaccharolyticus, Pisum sativum, Saccharomyces cerevisiae, Starkeya novella, Crithidia fasciculata, Chlorella sorokiniana, [Clostridium] symbiosum, Dictyostelium discoideum, Vigna unguiculata, Mytilus edulis, Bacillus cereus, Arenicola marina, Doryteuthis pealeii, Symbiodinium microadriaticum, Acanthamoeba culbertsoni, Vitis vinifera, Agave americana, Phycomyces blakesleeanus, Aspergillus nidulans, Lemna minor, Medicago sativa, Cyberlindnera jadinii, Zea mays, Cucurbita pepo, Clostridioides difficile, Alicyclobacillus acidocaldarius, Agaricus bisporus, Pyrococcus sp., Laccaria bicolor, Streptomyces clavuligerus, Streptomyces fradiae, Amphibacillus xylanus, Pyrobaculum islandicum, Thermotoga maritima, Bos taurus, Psychrobacter sp., Psychrobacter sp. TAD1, Salinibacter ruber, Thermus thermophilus, Thermus thermophilus HB8 / ATCC 27634 / DSM 579, Pseudomonas aeruginosa, Triticum aestivum, Bacillus subtilis, Homo sapiens, Rattus norvegicus, Phaseolus vulgaris, Nicotiana tabacum, Aspergillus niger, Aspergillus niger NCIM 565, Arabidopsis thaliana, Nicotiana plumbaginifolia, Solanum lycopersicum, Benjaminiella poitrasii, Pseudomonas fluorescens, Escherichia coli, Tetrahymena, Mus musculus, Streptococcus suis, Lupinus luteus, Saccharolobus solfataricus, Saccharolobus solfataricus MT-4 / DSM 5833, Halobacterium salinarum, Clostridioides difficile JIR8094, Mycobacterium tuberculosis variant bovis, Bacillus subtilis HB-1, Lactococcus lactis, Lactococcus lactis IFPL 953, Virgilia divaricata [Schmidt 1982, Nisbet 1980, Smith 1975, Higa 1979, Meredith 1978, Garland 1977, Syed 1991, Pamula 1991, Strickland 1991, Johnson 1972, Veronese 1974, Fawole 1977, Ruano 1985, Verma 1976, Grover 1973, Batrel 1984, Storey 1978, Dudler 1988, Singh 1983, Loulakakis 1990, Ramirez 1977, Van Laere 1988, Stevens 1989, Scheid 1980, Nagel 1980]
- further papers [Hemmings 1980, Hornby 1984, Yamaya 1984, El-Shora 2001, Anderson 1993, Pasquo 1996, Consalvi 1994, Kersten 1999, Jongsareejit 1998, Garnier 1997, Pamula 1996, Minambres 2000, Nguyen 1997, Jahns 1996, Kujo 1998, Lebbink 1999, Cho 1995, Camardella 2002b, Bonete 2003, Carrigan 2005, Bhuiya 2005, Ruiz 2003, Paczek 2002, Joannou 1992, Kichey 2005]
- further papers [Kwinta 2006, Goda 2005, Paradisi 2005a, Khan 2005a, Lee 2005, Paradisi 2005b, Gupta 2005, Wang 2007b, Masclaux-Daubresse 2006, Li 2007, Hamza 2007, Carrigan 2007, Choudhury 2007, Forde 2007, Yang 2007, Commichau 2007, Rosso 2008, Purnell 2007b, Kravos 2010, Joshi 2009, Yang 2009, Choudhury 2008, Bolivar 2009, Hamza 2008, Zhang 2009]
- further papers [Mailloux 2009, Li 2009, Carobbio 2009, Kutz 2008, Lehmann 2010, Labboun 2009, Sharkey 2009, Fontaine 2009, Engel 2011, Ohshima 2012, Sharkey 2012, Cho 2000, Tang 2011, BRENDA reference 726044, Bhuiya 2004, Kim 2014, Bonete 1996, Perez-Pomares 1999, Britton 1998, Willis 1992, Sharp 2010, Carman 2012, Girinathan 2014, Joshi 2013, Gallant 2016]
- further papers [Sakamoto 2017, Dong 2020, Gomez de Cadinanos 2018, Magadlela 2019]
- 113B; Clostridium botulinum, Clostridium botulinum 113B [Hammer 1988]
- DSM 320; Sporosarcina ureae [Jahns 1994]
- GDH isoenzymes 1 and 7, genes GDH1 and GDH2 encoding subunits alpha and beta; Brassica napus [Watanabe 2011]
- HB8; Thermus thermophilus, Thermus thermophilus HB8 / ATCC 27634 / DSM 579 [Ruiz 1998]
- PCC 6803; Synechocystis sp. [Chavez 1991]
- SB4; Clostridium sp., Clostridium sp. SB4 [Smith 1975]
- Scots pine; Pinus sylvestris [Schlee 1994]
- TAD 1, two enzymes; Psychrobacter sp. [Camardella 2002a]
- ammonium-sensitive species; Potamogeton lucens [Xian 2020]
- collected from Erhai Lake, a freshwater lake on the Yunnan-Guizhou Plateau, southwest China, ammonium-tolerant species; Myriophyllum spicatum [Xian 2020]
- cultivar Bronowski; Brassica napus [Watanabe 2007]
- cultivar Yumai 34; Triticum aestivum [Wang 2007a]
- cv. Xanthi XHFD8 and cv. Xanthi G28; Nicotiana tabacum [Pageau 2006]
- four putative GDH genes (OsGDH1-4) are present in the rice genome. The GDH sequences from rice and other species can be classified into two types (I and II). OsGDH1-3 belong to type II genes, whereas OsGDH4 belong to type I like gene; Oryza sativa [Qiu 2009]
- gene pcal_1031; Pyrobaculum calidifontis, Pyrobaculum calidifontis JCM 11548 [Wakamatsu 2013a]
- genes GDH1-3; Arabidopsis thaliana [Fontaine 2013]
- line A63-H; Nicotiana tabacum [Purnell 2007b]
- lupin; Lupinus luteus [Stone 1980, Stone 1979]
- strain DSM 31; Bacillus cereus [Jahns 1993]
- three genes encoding the alpha-subunit, Slgdh-NAD;A1-3, and one additional gene encoding the beta-subunit of GDH, Slgdh-NAD;B1; Solanum lycopersicum, Solanum lycopersicum Micro-Tom [Ferraro 2012]
- transgenic tobacco lines S4-H and S49-H, lines A63-NS and S49-NS as isogenic controls; Nicotiana tabacum [Purnell 2007a]
- two enzymes GDHA and GDHB; Bacteroides fragilis [Abrahams 2001]
- A0A076L6G6; Benjaminiella poitrasii [Pathan 2019]
- B5AAJ9 (fragment); Pan troglodytes [Rosso 2008]
- B5AAK0 (fragment); Pongo pygmaeus [Rosso 2008]
- B5AAK1 (fragment; also named Symphalangus syndactylus); Symphalangus syndactylus [Rosso 2008]
- B5AAK3 (fragment); Gorilla gorilla [Rosso 2008]
- BoGDH (Q50JE9); Brassica oleracea [Baclayon 2006]
- gdh (A0R1C2) (gene msmeg_4699); Mycolicibacterium smegmatis [Harper 2010]

References:
[Schmidt 1982] Schmidt, C.N.G.; Jervis, L. Partial purification and characterization of glutamate synthase from a thermophilic bacillus (1982), J. Gen. Microbiol., 128, 1713-1718.
[Nisbet 1980] Nisbet, B.A.; Slaughter, J.C. Glutamate dehydrogenase and glutamate synthase from the yeast Kluyveromyces fragilis: Variability in occurrence and properties (1980), FEMS Microbiol. Lett., 7, 319-321.
[Smith 1975] Smith, E.L.; Austen, B.M.; Blumenthal, K.M.; Nyc, J.F. Glutamate dehydrogenase (1975), The Enzymes, 3rd Ed. (Boyer, P. D. , ed. ), 11, 293-367.
[Chavez 1991] Chavez, S.; Candau, P. An NAD-specific glutamate dehydrogenase from cyanobacteria. Identification and properties (1991), FEBS Lett., 285, 35-38.
[Stone 1980] Stone, S.R.; Copeland, L.; Heyde, E. Glutamate dehydrogenase of lupin nodules: kinetics of the deamination reaction (1980), Arch. Biochem. Biophys., 199, 550-559.
[Higa 1979] Higa, A.I.; de Cazzulo, B.M.F.; Cazzulo, J.J. Some properties of the NAD-specific glutamate dehydrogenase from Crithidia fasciculata (1979), J. Gen. Microbiol., 113, 429-432.
[Meredith 1978] Meredith, M.J.; Gronostajski, R.M.; Schmidt, R.R. Physical and kinetic properties of the nicotinamide adenine dinucleotide-specific glutamate dehydrogenase purified from Chlorella sorokiniana (1978), Plant Physiol., 61, 967-974.
[Garland 1977] Garland, W.J.; Dennis, D.T. Steady-state kinetics of glutamate dehydrogenase from Pisum sativum L. mitochondria (1977), Arch. Biochem. Biophys., 182, 614-625.
[Stone 1979] Stone, S.R.; Copeland, L.; Kennedy, I.R. Glutamate dehydroenase of lupin nodules: Purification and properties (1979), Phytochemistry, 18, 1273-1278.
[Syed 1991] Syed, S.E.H.; Engel, P.C.; Parker, D.M. Functional studies of a glutamate dehydrogenase with known three-dimensional structure: steady-state kinetics of the forward and reverse reactions catalysed by the NAD(+)-dependent glutamate dehydrogenase of Clostridium symbiosum (1991), Biochim. Biophys. Acta, 1115, 123-130.
[Pamula 1991] Pamula, F.; Wheldrake, J.F. The NAD-dependent glutamate dehydrogenase from Dictyostelium discoideum: purification and properties (1991), Arch. Biochem. Biophys., 291, 225-230.
[Strickland 1991] Strickland, W.N.; Jacobson, J.W.; Strickland, M. The amino acid composition and some properties of the NAD+-specific glutamate dehydrogenase from Neurospora crassa (1991), Biochim. Biophys. Acta, 251, 21-30.
[Johnson 1972] Johnson, W.M.; Westlake, D.W.S. Purification and characterization of glutamic acid dehydrogenase and alpha-ketoglutaric acid reductase from Peptococcus aerogenes (1972), Can. J. Microbiol., 18, 881-892.
[Veronese 1974] Veronese, F.M.; Nyc, J.F.; Degani, Y.; Brown, D.M.; Smith, E.L. Nicotinamide adenine dinucleotide-specific glutamate dehydrogenase of Neurospora. I. Purification and molecular properties (1974), J. Biol. Chem., 249, 7922-7928.
[Fawole 1977] Fawole, M.O.; Boulter, D. Purification and properties of glutamate dehydrogenase from Vigna unguiculata (L.) Walp. (1977), Planta, 134, 97-102.
[Ruano 1985] Ruano, A.R.; Riano, J.L.A.; Amil, M.R.; Santos, M.J.H. Some enzymatic properties of NAD+-dependent glutamate dehydrogenase of mussel hepatopancreas (Mytilus edulis L.) requirement of ADP (1985), Comp. Biochem. Physiol. B, 82, 197-202.
[Verma 1976] Verma, N.S.; Sharma, D.; Gollakota, K.G. Purification & properties of isozymes of glutamate dehydrogenase form Bacillus cereus T (1976), Indian J. Biochem. Biophys., 13, 344-346.
[Grover 1973] Grover, A.K.; Kapoor, M. Studies on the regulation, subunit structure, and some properties of NAD-specific glutamate dehydrogenase of Neurospora (1973), J. Exp. Bot., 24, 847-861.
[Batrel 1984] Batrel, Y.; Le Gal, Y. Nitrogen metabolism in Arenicola marina. Characterization of a NAD dependent glutamate dehydrogenase (1984), Comp. Biochem. Physiol. B, 78, 119-124.
[Storey 1978] Storey, K.B.; Fields, J.H.A.; Hochachka, P.W. Purification and properties of glutamate dehydrogenase from the mantle muscle of the squid, Loligo pealeii. Role of the enzyme in energy production from amino acids (1978), J. Exp. Zool., 205, 111-118.
[Dudler 1988] Dudler, N.; Miller, D.J. Characterization of two glutamate dehydrogenases from the symbiotic microalga Symbiodinium microadriaticum isolated from the coral Acropora formosa (1988), Mar. Biol., 97, 427-430.
[Singh 1983] Singh, U.S.; Rao, V.K.M. Characterization of L-glutamate dehydrogenase activity of axenically grown Acanthamoeba culbertsoni (1983), Indian J. Biochem. Biophys., 20, 146-148.
[Loulakakis 1990] Loulakakis, C.A.; Roubelakis-Angelakis, K.A. Intracellular localization and properties of NADH-glutamate dehydrogenase from Vitis vinifera L.: Purification and characterization of the major leaf isoenzyme (1990), J. Exp. Bot., 41, 1223-1230.
[Ramirez 1977] Ramirez, H.; Delgado, M.J.; Garcia-Peregrin, E. Some properties of glutamate dehydrogenase from Agave americana L. leaves (1977), Z. Pflanzenphysiol., 84, 109-119.
[Van Laere 1988] Van Laere, A.J. Purification and properties of NAD-dependent glutamate dehydrogenase from Phycomyces spores (1988), J. Gen. Microbiol., 134, 1597-1601.
[Hammer 1988] Hammer, B.A.; Johnson, E.A. Purification, properties, and metabolic roles of NAD+-glutamate dehydrogenase in Clostridium botulinum 113B (1988), Arch. Microbiol., 150, 460-464.
[Stevens 1989] Stevens, L.; Duncan, D.; Robertson, P. Purification and characterisation of NAD-glutamate dehydrogenase from Aspergillus nidulans (1989), FEMS Microbiol. Lett., 57, 173-178.
[Scheid 1980] Scheid, H.W.; Ehmke, A.; Hartmann, T. Plant NAD-dependent glutamate dehydrogenase. Purification, molecular properties and metal ion activation of the enzymes from Lemna minor and Pisum sativum (1980), Z. Naturforsch. C, 35, 213-221.
[Nagel 1980] Nagel, M.; Hartmann, T. Glutamate dehydrogenase from Medicago sativa L., purification and comparative kinetic studies of the organ-specific multiple forms (1980), Z. Naturforsch. C, 35, 406-415.
[Hemmings 1980] Hemmings, B.A. Purification and properties of the phospho and dephospho forms of yeast NAD-dependent glutamate dehydrogenase (1980), J. Biol. Chem., 255, 7925-7932.
[Hornby 1984] Hornby, D.P.; Engel, P.C. Characterization of Peptostreptococcus asaccharolyticus glutamate dehydrogenase purified by dye-ligand chromatography (1984), J. Gen. Microbiol., 130, 2385-2394.
[Yamaya 1984] Yamaya, T.; Oaks, A.; Matsumoto, H. Characteristics of glutamate dehydrogenase in mitochondria prepared from corn shoots (1984), Plant Physiol., 76, 1009-1013.
[El-Shora 2001] El-Shora, H.M.; Abo-Kassem, E.M. Kinetic characterization of glutamate dehydrogenase of marrow cotyledons (2001), Plant Sci., 161, 1047-1053.
[Schlee 1994] Schlee, D.; Thoeringer, C.; Tintemann, H. Purification and properties of glutamate dehydrogenase in Scots pine (Pinus sylvestris) needles (1994), Physiol. Plant., 92, 467-472.
[Anderson 1993] Anderson, B.M.; Anderson, C.D.; Van Tassell, R.L.; Lyerly, D.M.; Wilkins, T.D. Purification and characterization of Clostridium difficile glutamate dehydrogenase (1993), Arch. Biochem. Biophys., 300, 483-488.
[Pasquo 1996] Pasquo, A.; Britton, K.L.; Stillman, T.J.; Rice, D.W.; Coelfen, H.; Harding, S.E.; Scandurra, R.; Engel, P.C. Construction of a dimeric form of glutamate dehydrogenase from Clostridium symbiosum by site-directed mutagenesis (1996), Biochim. Biophys. Acta, 1297, 149-158.
[Abrahams 2001] Abrahams, G.L.; Iles, K.D.; Abratt, V.R. The Bacteroides fragilis NAD-specific glutamate dehydrogenase enzyme is cell surface-associated and regulated by peptides at the protein level (2001), Anaerobe, 7, 135-142.
[Consalvi 1994] Consalvi, V.; Chiaraluce, R.; Millevoi, S.; Pasquo, A.; Politi, L.; De Rosa, M.; Scandurra, R. NAD-dependent glutamate dehydrogenase from the thermophilic eubacterium Bacillus acidocaldarius (1994), Comp. Biochem. Physiol. B, 109, 691-699.
[Camardella 2002a] Camardella, L.; Di Fraia, R.; Antignani, A.; Ciardiello, M.A.; di Prisco, G.; Coleman, J.K.; Buchon, L.; Guespin, J.; Russell, N.J. The Antarctic Psychrobacter sp. TAD1 has two cold-active glutamate dehydrogenases with different cofactor specificities. Characterisation of the NAD+-dependent enzyme (2002), Comp. Biochem. Physiol. A, 131, 559-567.
[Jahns 1994] Jahns, T.; Kaltwasser, H. Purification and properties of a heat-stable and cold-labile NAD-specific glutamate dehydrogenase from Sporosarcina ureae (1994), Arch. Microbiol., 161, 531-534.
[Kersten 1999] Kersten, M.A.S.H.; Muller, Y.; Baars, J.J.P.; Op den Camp, H.J.M.; Van der Drift, C.; Van Griensven, L.J.L.D.; Visser, J.; Schaap, P.J. NAD+-dependent glutamate dehydrogenase of the edible mushroom Agaricus bisporus: biochemical and molecular characterization (1999), Mol. Gen. Genet., 261, 452-462.
[Jongsareejit 1998] Jongsareejit, B.; Fujiwara, S.; Takagi, M.; Imanaka, T. Comparison of two glutamate producing enzymes from the hyperthermophilic archaeon Pyrococcus sp. KOD1 (1998), FEMS Microbiol. Lett., 158, 243-248.
[Garnier 1997] Garnier, A.; Berredjem, A.; Botton, B. Purification and characterization of the NAD-dependent glutamate dehydrogenase in the ectomycorrhizal fungus Laccaria bicolor (Maire) Orton (1997), Fungal Genet. Biol., 22, 168-176.
[Ruiz 1998] Ruiz, J.L.; Ferrer, J.; Camacho, M.; Bonete, M.J. NAD-specific glutamate dehydrogenase from Thermus thermophilus HB8: purification and enzymic properties (1998), FEMS Microbiol. Lett., 159, 15-20.
[Pamula 1996] Pamula, F.; Wheldrake, J.F. Kinetic properties and the mechanism of activation of NAD-dependent glutamate dehydrogenase from Dictyostelium discoideum (1996), Biochem. Mol. Biol. Int., 38, 729-738.
[Minambres 2000] Minambres, B.; Olivera, E.R.; Jensen, R.A.; Luengo, J.M. A new class of glutamate dehydrogenases (GDH) (2000), J. Biol. Chem., 275, 39529-39542.
[Nguyen 1997] Nguyen, K.T.; Nguyen, L.T.; Kopecky, J.; Behal, V. Properties of NAD-dependent glutamate dehydrogenase from the tylosin producer Streptomyces fradiae (1997), Can. J. Microbiol., 43, 1005-1010.
[Jahns 1996] Jahns, T. Unusually stable NAD-specific glutamate dehydrogenase from the alkaliphile Amphibacillus xylanus (1996), Antonie van Leeuwenhoek, 70, 89-95.
[Kujo 1998] Kujo, C.; Ohshima, T. Enzymological characteristics of the hyperthermostable NAD-dependent glutamate dehydrogenase from the archaeon Pyrobaculum islandicum and effects of denaturants and organic solvents (1998), Appl. Environ. Microbiol., 64, 2152-2157.
[Lebbink 1999] Lebbink, J.H.; Knapp, S.; van der Oost, J.; Rice, D.; Ladenstein, R.; de Vos, W.M. Engineering activity and stability of Thermotoga maritima glutamate dehydrogenase. II: construction of a 16-residue ion-pair network at the subunit interface (1999), J. Mol. Biol., 289, 357-369.
[Cho 1995] Cho, S.W.; Lee, J.; Choi, S.Y. Two soluble forms of glutamate dehydrogenase isoproteins from bovine brain (1995), Eur. J. Biochem., 233, 340-346.
[Jahns 1993] Jahns, T.; Kaltwasser, H. Properties of the cold-labile NAD+-specific glutamate dehydrogenase from Bacillus cereus DSM 31 (1993), J. Gen. Microbiol., 139, 775-780.
[Camardella 2002b] Camardella, L.; di Fraia, R.; Antignani, A.; Ciardiello, M.A.; di Prisco, G.; Coleman, J.K.; Buchon, L.; Guespin, J.; Russell, N.J. The antarctic Psychrobacter sp. TAD1 has two cold-active glutamate dehydrogenases with different cofactor specificities. Characterisation of the NAD+-dependent enzyme (2002), Comp. Biochem. Physiol. A, 131A, 559-567.
[Bonete 2003] Bonete, M.J.; Perez-Pomares, F.; Diaz, S.; Ferrer, J.; Oren, A. Occurrence of two different glutamate dehydrogenase activities in the halophilic bacterium Salinibacter ruber (2003), FEMS Microbiol. Lett., 226, 181-186.
[Carrigan 2005] Carrigan, J.B.; Coughlan, S.; Engel, P.C. Properties of the thermostable glutamate dehydrogenase of the mesophilic anaerobe Peptostreptoccus asaccharolyticus purified by a novel method after over-expression in an Escherichia coli host (2005), FEMS Microbiol. Lett., 244, 53-59.
[Bhuiya 2005] Bhuiya, M.W.; Sakuraba, H.; Ohshima, T.; Imagawa, T.; Katunuma, N.; Tsuge, H. The first crystal structure of hyperthermostable NAD-dependent glutamate dehydrogenase from Pyrobaculum islandicum (2005), J. Mol. Biol., 345, 325-337.
[Ruiz 2003] Ruiz, J.L.; Ferrer, J.; Pire, C.; Llorca, F.I.; Bonete, M.J. Denaturation studies by fluorescence and quenching of thermophilic protein NAD+-glutamate dehydrogenase from Thermus thermophilus HB8 (2003), J. Protein Chem., 22, 295-301.
[Paczek 2002] Paczek, V.; Dubois, F.; Sangwan, R.; Morot-Gaudry, J.F.; Roubelakis-Angelakis, K.A.; Hirel, B. Cellular and subcellular localisation of glutamine synthetase and glutamate dehydrogenase in grapes gives new insights on the regulation of carbon and nitrogen metabolism (2002), Planta, 216, 245-254.
[Joannou 1992] Joannou, C.L.; Brown, P.R. NAD-dependent glutamate dehydrogenase from Pseudomonas aeruginosa is a membrane-bound enzyme (1992), FEMS Microbiol. Lett., 69, 205-209.
[Kichey 2005] Kichey, T.; Le Gouis, J.; Sangwan, B.; Hirel, B.; Dubois, F. Changes in the cellular and subcellular localization of glutamine synthetase and glutamate dehydrogenase during flag leaf senescence in wheat (Triticum aestivum L.) (2005), Plant Cell Physiol., 46, 964-974.
[Kwinta 2006] Kwinta, J.; Kozlik, D. Glutamine synthetase and glutamate dehydrogenase in cadmium-stressed triticale seedlings (2006), Acta Physiol. Plant., 28, 339-347.
[Goda 2005] Goda, S.; Kojima, M.; Nishikawa, Y.; Kujo, C.; Kawakami, R.; Kuramitsu, S.; Sakuraba, H.; Hiragi, Y.; Ohshima, T. Intersubunit interaction induced by subunit rearrangement is essential for the catalytic activity of the hyperthermophilic glutamate dehydrogenase from Pyrobaculum islandicum (2005), Biochemistry, 44, 15304-15313.
[Paradisi 2005a] Paradisi, F.; Dean, J.L.; Geoghegan, K.F.; Engel, P.C. Spontaneous chemical reversion of an active site mutation: deamidation of an asparagine residue replacing the catalytic aspartic acid of glutamate dehydrogenase (2005), Biochemistry, 44, 3636-3643.
[Khan 2005a] Khan, I.H.; Kim, H.; Ashida, H.; Ishikawa, T.; Shibata, H.; Sawa, Y. Altering the substrate specificity of glutamate dehydrogenase from Bacillus subtilis by site-directed mutagenesis (2005), Biosci. Biotechnol. Biochem., 69, 1802-1805.
[Baclayon 2006] Baclayon, D.P.; Matsui, T.; Suzuki, H.; Kosugi, Y. Cloning, sequencing and expression analysis of a cDNA encoding glutamate dehydrogenase gene in broccoli during postharvest senescence (2006), Biotechnology, 5, 118-124.
[Lee 2005] Lee, K.H.; Huh, J.W.; Choi, M.M.; Yoon, S.Y.; Yang, S.J.; Hong, H.N.; Cho, S.W. Regulation of glutamate level in rat brain through activation of glutamate dehydrogenase by Corydalis ternata (2005), Exp. Mol. Med., 37, 371-377.
[Paradisi 2005b] Paradisi, F.; Woolfson, R.; Geoghegan, K.F.; Engel, P.C. Identification of the residue responsible for catalysing regeneration of activity in the inactive glutamate dehydrogenase mutant D165N (2005), FEBS Lett., 579, 2830-2832.
[Gupta 2005] Gupta, P.; Gadre, R. Increase in NADH-glutamate dehydrogenase activity by mercury in excised bean leaf segments (2005), Indian J. Exp. Biol., 43, 824-828.
[Pageau 2006] Pageau, K.; Reisdorf-Cren, M.; Morot-Gaudry, J.F.; Masclaux-Daubresse, C. The two senescence-related markers, GS1 (cytosolic glutamine synthetase) and GDH (glutamate dehydrogenase), involved in nitrogen mobilization, are differentially regulated during pathogen attack and by stress hormones and reactive oxygen species in Nicotiana tabcum L. leaves (2006), J. Exp. Bot., 57, 547-557.
[Wang 2007a] Wang, Z.Q.; Yuan, Y.Z.; Ou, J.Q.; Lin, Q.H.; Zhang, C.F. Glutamine synthetase and glutamate dehydrogenase contribute differentially to proline accumulation in leaves of wheat (Triticum aestivum) seedlings exposed to different salinity (2007), J. Plant Physiol., 164, 695-701.
[Wang 2007b] Wang, Z.Q.; Yuan, Y.Z.; Ou, J.Q.; Lin, Q.H.; Zhang, C.F. Glutamine synthetase and glutamate dehydrogenase contribute differentially to proline accumulation in leaves of wheat (Triticum aestivum) seedlings exposed to different salinity (2007), J. Plant Physiol., 164, 695—701.
[Masclaux-Daubresse 2006] Masclaux-Daubresse, C.; Reisdorf-Cren, M.; Pageau, K.; Lelandais, M.; Grandjean, O.; Kronenberger, J.; Valadier, M.H.; Feraud, M.; Jouglet, T.; Suzuki, A. Glutamine synthetase-glutamate synthase pathway and glutamate dehydrogenase play distinct roles in the sink-source nitrogen cycle in tobacco (2006), Plant Physiol., 140, 444-456.
[Purnell 2007a] Purnell, M.P.; Botella, J.R. Tobacco isoenzyme 1 of NAD(H)-dependent glutamate dehydrogenase catabolizes glutamate in vivo (2007), Plant Physiol., 143, 530-539.
[Li 2007] Li, M.; Allen, A.; Smith, T.J. High throughput screening reveals several new classes of glutamate dehydrogenase inhibitors (2007), Biochemistry, 46, 15089-15102.
[Hamza 2007] Hamza, M.A.; Martin, S.R.; Engel, P.C. The contribution of tryptophan residues to conformational changes in clostridial glutamate dehydrogenase - W64 and W449 as mediators of the cooperative response to glutamate (2007), FEBS J., 274, 4126-4134.
[Carrigan 2007] Carrigan, J.B.; Engel, P.C. Probing the determinants of coenzyme specificity in Peptostreptococcus asaccharolyticus glutamate dehydrogenase by site-directed mutagenesis (2007), FEBS J., 274, 5167-5174.
[Choudhury 2007] Choudhury, R.; Punekar, N.S. Competitive inhibition of glutamate dehydrogenase reaction (2007), FEBS Lett., 581, 2733-2736.
[Forde 2007] Forde, B.G.; Lea, P.J. Glutamate in plants: metabolism, regulation, and signalling (2007), J. Exp. Bot., 58, 2339-2358.
[Yang 2007] Yang, X.; Zhang, Q.; Li, L.; Shen, R. Structural features of aluminium(III) complexes with bioligands in glutamate dehydrogenase reaction system - a review (2007), J. Inorg. Biochem., 101, 1242-1250.
[Commichau 2007] Commichau, F.M.; Herzberg, C.; Tripal, P.; Valerius, O.; Stuelke, J. A regulatory protein-protein interaction governs glutamate biosynthesis in Bacillus subtilis: the glutamate dehydrogenase RocG moonlights in controlling the transcription factor GltC (2007), Mol. Microbiol., 65, 642-654.
[Watanabe 2007] Watanabe, M.; Itho, Y.; Jo, Y.; Yasuda, K.; Kamachi, K.; Watanabe, Y. Redox and translational regulation of glutamate dehydrogenase ? subunits in Brassica napus under wounding stress (2007), Plant Sci., 172, 1182-1192.
[Rosso 2008] Rosso, L.; Marques, A.C.; Reichert, A.S.; Kaessmann, H. Mitochondrial targeting adaptation of the hominoid-specific glutamate dehydrogenase driven by positive Darwinian selection (2008), PLoS Genet., 4, e1000150.
[Purnell 2007b] Purnell, M.P.; Skopelitis, D.S.; Roubelakis-Angelakis, K.A.; Botella, J.R. Modulation of higher-plant NAD(H)-dependent glutamate dehydrogenase activity in transgenic tobacco via alteration of beta subunit levels (2007), Planta, 225, 1325.
[Kravos 2010] Kravos, M.; Malesic, I. Glutamate dehydrogenase as a marker of alcohol dependence (2010), Alcohol Alcohol., 45, 39-44.
[Joshi 2009] Joshi, C.V.; Ghormade, V.; Kunde, P.; Kulkarni, P.; Mamgain, H.; Bhat, S.; Paknikar, K.M.; Deshpande, M.V. Flocculation of dimorphic yeast Benjaminiella poitrasii is altered by modulation of NAD-glutamate dehydrogenase (2009), Biores. Technol., 101, 1393-1395.
[Yang 2009] Yang, C.; Sudderth, J.; Dang, T.; Bachoo, R.G.; McDonald, J.G.; DeBerardinis, R.J. Glioblastoma cells require glutamate dehydrogenase to survive impairments of glucose metabolism or Akt signaling (2009), Cancer Res., 69, 7986-7993.
[Choudhury 2008] Choudhury, R.; Noor, S.; Varadarajalu, L.; Punekar, N. Delineation of an in vivo inhibitor for Aspergillus glutamate dehydrogenase (2008), Enzyme Microb. Technol., 42, 151-159.
[Bolivar 2009] Bolivar, J.; Mateo, C.; Rocha-Martin, J.; Cava, F.; Berenguer, J.; Fernandez-Lafuente, R.; Guisan, J. The adsorption of multimeric enzymes on very lowly activated supports involves more enzyme subunits: Stabilization of a glutamate dehydrogenase from Thermus thermophilus by immobilization on heterofunctional supports (2009), Enzyme Microb. Technol., 44, 139-144.
[Hamza 2008] Hamza, M.A.; Engel, P.C. Homotropic allosteric control in clostridial glutamate dehydrogenase: different mechanisms for glutamate and NAD+? (2008), FEBS Lett., 582, 1816-1820.
[Zhang 2009] Zhang, Y.; Lu, N.; Gao, Z. Hemin-H2O2-NO2(-) induced protein oxidation and tyrosine nitration are different from those of SIN-1: a study on glutamate dehydrogenase nitrative/oxidative modification (2009), Int. J. Biochem. Cell Biol., 41, 907-915.
[Mailloux 2009] Mailloux, R.J.; Singh, R.; Brewer, G.; Auger, C.; Lemire, J.; Appanna, V.D. alpha-Ketoglutarate dehydrogenase and glutamate dehydrogenase work in tandem to modulate the antioxidant alpha-ketoglutarate during oxidative stress in Pseudomonas fluorescens (2009), J. Bacteriol., 191, 3804-3810.
[Li 2009] Li, M.; Smith, C.J.; Walker, M.T.; Smith, T.J. Novel inhibitors complexed with glutamate dehydrogenase: allosteric regulation by control of protein dynamics (2009), J. Biol. Chem., 284, 22988-23000.
[Carobbio 2009] Carobbio, S.; Frigerio, F.; Rubi, B.; Vetterli, L.; Bloksgaard, M.; Gjinovci, A.; Pournourmohammadi, S.; Herrera, P.L.; Reith, W.; Mandrup, S.; Maechler, P. Deletion of glutamate dehydrogenase in beta-cells abolishes part of the insulin secretory response not required for glucose homeostasis (2009), J. Biol. Chem., 284, 921-929.
[Kutz 2008] Kutz, R.; Okwumabua, O. Differentiation of highly virulent strains of Streptococcus suis serotype 2 according to glutamate dehydrogenase electrophoretic and sequence type (2008), J. Clin. Microbiol., 46, 3201-3207.
[Lehmann 2010] Lehmann, T.; Skrok, A.; Dabert, M. Stress-induced changes in glutamate dehydrogenase activity imply its role in adaptation to C and N metabolism in lupine embryos (2010), Physiol. Plant., 138, 35-47.
[Labboun 2009] Labboun, S.; Terce-Laforgue, T.; Roscher, A.; Bedu, M.; Restivo, F.M.; Velanis, C.N.; Skopelitis, D.S.; Moshou, P.N.; Roubelakis-Angelakis, K.A.; Suzuki, A.; Hirel, B. Resolving the role of plant glutamate dehydrogenase. I. In vivo real time nuclear magnetic resonance spectroscopy experiments (2009), Plant Cell Physiol., 50, 1761-1773.
[Qiu 2009] Qiu, X.; Xie, W.; Lian, X.; Zhang, Q. Molecular analyses of the rice glutamate dehydrogenase gene family and their response to nitrogen and phosphorous deprivation (2009), Plant Cell Rep., 28, 1115-1126.
[Sharkey 2009] Sharkey, M.A.; Engel, P.C. Modular coenzyme specificity: a domain-swopped chimera of glutamate dehydrogenase (2009), Proteins, 77, 268-278.
[Fontaine 2009] Fontaine, J.X.; Ravel, C.; Pageau, K.; Heumez, E.; Dubois, F.; Hirel, B.; Le Gouis, J. A quantitative genetic study for elucidating the contribution of glutamine synthetase, glutamate dehydrogenase and other nitrogen-related physiological traits to the agronomic performance of common wheat (2009), Theor. Appl. Genet., 119, 645-662.
[Harper 2010] Harper, C.J.; Hayward, D.; Kidd, M.; Wiid, I.; van Helden, P. Glutamate dehydrogenase and glutamine synthetase are regulated in response to nitrogen availability in Myocbacterium smegmatis (2010), BMC Microbiol., 10, 138.
[Engel 2011] Engel, P.C. Making biochemistry count: life among the amino acid dehydrogenases (2011), Biochem. Soc. Trans., 39, 425-429.
[Ohshima 2012] Ohshima, T. Structural characteristics of active and inactive glutamate dehydrogenases from the hyperthermophile Pyrobaculum islandicum (2012), Biosci. Biotechnol. Biochem., 76, 1601-1610.
[Wakamatsu 2013a] Wakamatsu, T.; Higashi, C.; Ohmori, T.; Doi, K.; Ohshima, T. Biochemical characterization of two glutamate dehydrogenases with different cofactor specificities from a hyperthermophilic archaeon Pyrobaculum calidifontis (2013), Extremophiles, 17, 379-389.
[Sharkey 2012] Sharkey, M.A.; Gori, A.; Capone, M.; Engel, P.C. Reversal of the extreme coenzyme selectivity of Clostridium symbiosum glutamate dehydrogenase (2012), FEBS J., 279, 3003-3009.
[Cho 2000] Cho, S.-W.; Ahn, J.-Y.; Jae Hoon Bahn; Seong Gyu Jeon; Park, J.; Kil Soo Lee; Soo Young Choi Production and characterization of monoclonal antibodies to dehydrogenase from thermophile Sulfolobus solfataricus (2000), J. Microbiol. Biotechnol., 10, 587-594.
[Ferraro 2012] Ferraro, G.; Bortolotti, S.; Mortera, P.; Schlereth, A.; Stitt, M.; Carrari, F.; Kamenetzky, L.; Valle, E.M. Novel glutamate dehydrogenase genes show increased transcript and protein abundances in mature tomato fruits (2012), J. Plant Physiol., 169, 899-907.
[Tang 2011] Tang, Y.; Sieg, A.; Trotter, P.J. 13C-metabolic enrichment of glutamate in glutamate dehydrogenase mutants of Saccharomyces cerevisiae (2011), Microbiol. Res., 166, 521-530.
[BRENDA reference 726044] BRENDA reference 726044 
[Watanabe 2011] Watanabe, M.; Yumi, O.; Itoh, Y.; Yasuda, K.; Kamachi, K.; Ratcliffe, R.G. Deamination role of inducible glutamate dehydrogenase isoenzyme 7 in Brassica napus leaf protoplasts (2011), Phytochemistry, 72, 587-593.
[Fontaine 2013] Fontaine, J.X.; Terce-Laforgue, T.; Bouton, S.; Pageau, K.; Lea, P.J.; Dubois, F.; Hirel, B. Further insights into the isoenzyme composition and activity of glutamate dehydrogenase in Arabidopsis thaliana (2013), Plant Signal. Behav., 8, e23329.
[Bhuiya 2004] Bhuiya, M.W.; Sakuraba, H.; Yoneda, K.; Ohshima, T.; Imagawa, T.; Katunuma, N.; Tsuge, H. Crystallization and preliminary X-ray diffraction analysis of the hyperthermostable NAD-dependent glutamate dehydrogenase from Pyrobaculum islandicum (2004), Acta Crystallogr. Sect. D, 60, 715-717.
[Kim 2014] Kim, H.; Kim, W.H.; Kim, M.; Jeong, S.H.; Lee, K. Evaluation of a rapid membrane enzyme immunoassay for the simultaneous detection of glutamate dehydrogenase and toxin for the diagnosis of Clostridium difficile infection (2014), Ann. Lab. Med., 34, 235-239.
[Bonete 1996] Bonete, M.J.; Perez-Pomares, F.; Ferrer, J.; Camacho, M.L. NAD-glutamate dehydrogenase from Halobacterium halobium: inhibition and activation by TCA intermediates and amino acids (1996), Biochim. Biophys. Acta, 1289, 14-24.
[Perez-Pomares 1999] Perez-Pomares, F.; Ferrer, J.; Camacho, M.; Pire, C.; LLorca, F.; Bonete, M.J. Amino acid residues involved in the catalytic mechanism of NAD-dependent glutamate dehydrogenase from Halobacterium salinarum (1999), Biochim. Biophys. Acta, 1426, 513-525.
[Britton 1998] Britton, K.L.; Stillman, T.J.; Yip, K.S.; Forterre, P.; Engel, P.C.; Rice, D.W. Insights into the molecular basis of salt tolerance from the study of glutamate dehydrogenase from Halobacterium salinarum (1998), J. Biol. Chem., 273, 9023-9030.
[Willis 1992] Willis, D.; Kraft, J.; Lyerly, D.; Barroso, L.; Wilkins, T. Confirmation that the latex-reactive protein of Clostridium difficile is a glutamate dehydrogenase (1992), J. Clin. Microbiol., 30, 1363-1364.
[Sharp 2010] Sharp, S.E.; Ruden, L.O.; Pohl, J.C.; Hatcher, P.A.; Jayne, L.M.; Ivie, W.M. Evaluation of the C.Diff Quik Chek Complete Assay, a new glutamate dehydrogenase and A/B toxin combination lateral flow assay for use in rapid, simple diagnosis of Clostridium difficile disease (2010), J. Clin. Microbiol., 48, 2082-2086.
[Carman 2012] Carman, R.J.; Wickham, K.N.; Chen, L.; Lawrence, A.M.; Boone, J.H.; Wilkins, T.D.; Kerkering, T.M.; Lyerly, D.M. Glutamate dehydrogenase is highly conserved among Clostridium difficile ribotypes (2012), J. Clin. Microbiol., 50, 1425-1426.
[Girinathan 2014] Girinathan, B.P.; Braun, S.E.; Govind, R. Clostridium difficile glutamate dehydrogenase is a secreted enzyme that confers resistance to H2O2 (2014), Microbiology, 160, 47-55.
[Joshi 2013] Joshi, C.; Pathan, E.; Punekar, N.; Tupe, S.; Kapadnis, B.; Deshpande, M. A biochemical correlate of dimorphism in a zygomycete Benjaminiella poitrasii Characterization of purified NAD-dependent glutamate dehydrogenase, a target for antifungal agents (2013), Antonie van Leeuwenhoek, 104, 25-36 .
[Gallant 2016] Gallant, J.L.; Viljoen, A.J.; van Helden, P.D.; Wiid, I.J. Glutamate dehydrogenase is required by Mycobacterium bovis BCG for resistance to cellular stress (2016), PLoS ONE, 11, e0147706 .
[Sakamoto 2017] Sakamoto, H.; Komatsu, T.; Yamasaki, K.; Satomura, T.; Suye, S. Design of a multi-enzyme reaction on an electrode surface for an L-glutamate biofuel anode (2017), Biotechnol. Lett., 39, 235-240 .
[Dong 2020] Dong, J.; Kan, B.; Liu, H.; Zhan, M.; Wang, S.; Xu, G.; Han, R.; Ni, Y. CRISPR-Cpf1-assisted engineering of Corynebacterium glutamicum SNK118 for enhanced L-ornithine production by NADP-dependent glyceraldehyde-3-phosphate dehydrogenase and NADH-dependent glutamate dehydrogenase (2020), Appl. Biochem. Biotechnol., 191, 955-967 .
[Gomez de Cadinanos 2018] Gomez de Cadinanos, L.; Pelaez, C.; Martinez-Cuesta, M.; Garcia-Cayuela, T.; Requena, T. Identification and characterization of glutamate dehydrogenase activity in wild Lactococcus lactis isolated from raw milk cheeses (2018), Eur. Food Res. Technol., 244, 603-609 .
[Pathan 2019] Pathan, E.K.; Ghormade, V.; Panwar, S.L.; Prasad, R.; Deshpande, M.V. Molecular studies of NAD- and NADP-glutamate dehydrogenases decipher the conundrum of yeast-hypha dimorphism in zygomycete Benjaminiella poitrasii (2019), FEMS Yeast Res., 19, foz074 .
[Magadlela 2019] Magadlela, A.; Morcillo, R.; Kleinert, A.; Venter, M.; Steenkamp, E.; Valentine, A. Glutamate dehydrogenase is essential in the acclimation of Virgilia divaricata, a legume indigenous to the nutrient-poor Mediterranean-type ecosystems of the Cape Fynbos (2019), J. Plant Physiol., 243, 153053 .
[Xian 2020] Xian, L.; Zhang, Y.; Cao, Y.; Wan, T.; Gong, Y.; Dai, C.; Ochieng, W.A.; Nasimiyu, A.T.; Li, W.; Liu, F. Glutamate dehydrogenase plays an important role in ammonium detoxification by submerged macrophytes (2020), Sci. Total Environ., 722, 137859 .